Nitrogen in Salmonella enterica subsp. enterica serovar Typhimurium str. LT2
Subsystem of OptFlux repository model iRR1083, a genome-scale metabolic model of Salmonella enterica subsp. enterica serovar Typhimurium str. LT2. It holds 5 reactions and 5 genes.

- Allantoin [extra_organism] + H [extra_organism] <=> Allantoin [cytosol] + H [cytosol]. allantoin transport inout via proton symport, encoded by allP.
- Allantoin + H2O => Allantoate + H in the cytosol. allantoinase (EC 3.5.2.5), encoded by allB.
- Allantoate + 2 H + 2 H2O => CO2 + 2 Ammonium + Ureidoglycolate in the cytosol. allantoate amidohydrolase (EC 3.5.3.9), encoded by allC.
- 2 H + H2O + Ureidoglycolate => CO2 + Glyoxylate + 2 Ammonium in the cytosol. Ureidoglycolate hydrolase (EC 3.5.3.19), encoded by allA.
- NAD+ + Ureidoglycolate <=> H + Nicotinamide adenine dinucleotide reduced + Oxalureate in the cytosol. Ureidoglycolate Dehydrogenase (EC 1.1.1.154), encoded by allD.

Genes: allC, allB, allP, allA, allD